MNXR174956: oligopeptide-transporting ATPase

Reaction: H(+) (MNXM1) [side 1] + (3S)-3-{[(3S)-3-Aminobutanoyl]amino}-5-methylhexanoic acid (MNXM22511) [side 1] + ADP (MNXM40333) [side 1] + phosphate (MNXM9) [side 1] = (3S)-3-{[(3S)-3-Aminobutanoyl]amino}-5-methylhexanoic acid (MNXM22511) [side 2] + ATP (MNXM3) [side 1] + H2O (WATER) [side 1]
Mass and charge balanced. Transport between compartments.
Compounds:
- H(+) (MNXM1; mnx:PROTON), H, charge 1, SMILES [H+]
- (3S)-3-{[(3S)-3-Aminobutanoyl]amino}-5-methylhexanoic acid (MNXM22511; chebi:188641), C11H22N2O3, charge 0, SMILES CC(C)C[C@@H](CC(=O)O)NC(=O)C[C@H](C)N
- ADP (MNXM40333; chebi:456216), C10H12N5O10P2, charge -3, SMILES NC1=NC=NC2=C1N=CN2[C@@H]1O[C@H](COP(=O)([O-])OP(=O)([O-])[O-])[C@@H](O)[C@H]1O
- phosphate (MNXM9; chebi:43474), HO4P, charge -2, SMILES [H]OP(=O)([O-])[O-]
- ATP (MNXM3; chebi:30616), C10H12N5O13P3, charge -4, SMILES NC1=NC=NC2=C1N=CN2[C@@H]1O[C@H](COP(=O)([O-])OP(=O)([O-])OP(=O)([O-])[O-])[C@@H](O)[C@H]1O
- H2O (WATER; mnx:WATER), H2O, charge 0, SMILES [H]O[H]
EC numbers: 3.6.3.23 (Transferred entry: 7.4.2.6)

The same reaction in each source database:
- ModelSEED rxn18644 (oligopeptide-transporting ATPase; 3.6.3.23-RXN.ce.metaexp.CPD-13261_CPD-13261; ATP phosphohydrolase (oligopeptide-importing); oligopeptide permease): H2O [inside] + ATP [inside] + beta-homoalanine-beta-homoleucine [outside] = ADP [inside] + Phosphate [inside] + H+ [inside] + beta-homoalanine-beta-homoleucine [inside]
